Equation: S-(2-sulfodisulfanyl)-L-cysteinyl-[SoxY protein] + H2O = S-disulfanyl-L-cysteinyl-[SoxY protein] + sulfate + H(+)
Participants:
- S-(2-sulfodisulfanyl)-L-cysteinyl-[SoxY protein]: GENERIC:14690; reactive part an S-(2-sulfodisulfanyl)-L-cysteine residue (CHEBI:140664)
- H2O [water]: CHEBI:15377; formula H2O, charge 0; SMILES O
- S-disulfanyl-L-cysteinyl-[SoxY protein]: GENERIC:14327; reactive part an S-disulfanyl-L-cysteine residue (CHEBI:139319)
- sulfate: CHEBI:16189; formula O4S, charge -2; SMILES O=S(=O)([O-])[O-]
- H(+) [hydron]: CHEBI:15378; formula H, charge 1; SMILES [H+]
Reaction SMILES (left to right): *N[C@@H](CSSSS(=O)(=O)[O-])C(*)=O.[H]O[H]>>*N[C@@H](CSSS)C(*)=O.O=S(=O)([O-])[O-].[H+]
Status: approved, chemically balanced.

Literature: PMID:14651972, PMID:16133204, PMID:11513876, PMID:28257465, PMID:11425697, PMID:16995898

Enzyme classification: EC 3.1.6.20, S-sulfosulfanyl-L-cysteine sulfohydrolase
Cross-references: MetaCyc RXN-18797; KEGG R12097
Rhea entry RHEA:56716.
